VPS4A: pathway-derived functional interactions
Reactome functional interaction network. Organism: Homo sapiens.

VPS4A acts on [activation, catalysis] RPS27A, UBA52, UBB, UBC.
VPS4A acts on [activation] PPIA.
VPS4A acts on [catalysis, same complex, same reaction, shared input] CHMP2A, CHMP2B, CHMP3, CHMP4A, CHMP4B, CHMP4C, CHMP6, CHMP7.
VPS4A inhibits (-) [inhibition] HGS.
VPS4A inhibits (-) and is acted on by [activation, inhibition] ITCH.
VPS4A is functionally linked, without direction, to [same complex, same reaction, shared input] MVB12A, MVB12B, TSG101, UBAP1, VPS28, VPS37A, VPS37B, VPS37C, VPS37D.
VPS4A is functionally linked, without direction, to [same complex, same reaction] SNF8, VPS25, VPS36.
VPS4A is functionally linked, without direction, to [same complex, shared input] CC2D1B, CHMP1A, IST1, LEMD2, NEDD4L, PDCD6IP, SPAST.
VPS4A is functionally linked, without direction, to [same complex] CHMP5, VPS4B, VTA1.